ortT
Escherichia coli K-12 MG1655, RegulonDB 14.5

Location: 1517389-1517562, forward strand
Promoter sequences: the transcription start is the capital letter

Genes in order:
1. ortT (b1445): orphan toxin OrtT

Transcription units:
- ortT; repressed by CRP-cyclic-AMP. Weak evidence, PMID 19656291.
